microRNA: gga-miR-1555-3p
Species: Gallus gallus
Database: miRTarBase
Content: experimentally tested microRNA to target interactions; genes are those of the organism named

Repressed targets with strong evidence (1):
- SLC35B4 (solute carrier family 35 member B4): qRT-PCR, Fluorescence reporter assay; PMID 23100621
